aluminum maltolate
Homo sapiens, Comparative Toxicogenomics Database, MeSH C067527

Aluminum maltolate results in increased expression of protein:
- BAX, DDIT3 (PMID 24878590)
- PTEN, TP53 (PMID 27113042)
- CYCS (PMID 30481499)

Aluminum maltolate results in decreased expression of protein:
- BCL2, CDKN1A, NFE2L2, NQO1, TP53 (PMID 24878590)

Aluminum maltolate results in decreased expression of mRNA:
- BCL2, TP53 (PMID 24878590)
- MIR19A, MIR19B1 (PMID 27113042)

Aluminum maltolate results in increased expression of mRNA:
- BAX, DDIT3 (PMID 24878590)
- CASP3 (PMID 30481499)

Aluminum maltolate results in increased activity of protein:
- CASP3, CASP9 (PMID 24878590)
- CASP8 (PMID 37455591)

Aluminum maltolate results in increased cleavage of protein:
- CASP3, CASP9 (PMID 27113042)

Aluminum maltolate results in decreased phosphorylation of protein:
- AKT1 (PMID 24878590)

Aluminum maltolate results in increased expression of protein modified form:
- APP (PMID 24878590)

Interactions in context:
- Folic Acid inhibits the reaction [aluminum maltolate results in decreased phosphorylation of AKT1 protein] (PMID 27113042)
- MIR19A mRNA affects the reaction [Folic Acid inhibits the reaction [aluminum maltolate results in decreased phosphorylation of AKT1 protein]] (PMID 27113042)
- MIR19B1 mRNA affects the reaction [Folic Acid inhibits the reaction [aluminum maltolate results in decreased phosphorylation of AKT1 protein]] (PMID 27113042)
- aluminum maltolate inhibits the reaction [BDNF protein results in increased expression of ARC protein] (PMID 21040763)
- Folic Acid inhibits the reaction [aluminum maltolate results in increased expression of BAX protein] (PMID 27113042)
- hyperforin inhibits the reaction [aluminum maltolate results in increased expression of BAX mRNA] (PMID 30481499)
- Folic Acid inhibits the reaction [aluminum maltolate results in decreased expression of BCL2 protein] (PMID 27113042)
- hyperforin inhibits the reaction [aluminum maltolate results in decreased expression of BCL2 mRNA] (PMID 30481499)
- aluminum maltolate inhibits the reaction [BDNF protein results in increased phosphorylation of EIF4EBP1 protein] (PMID 21040763)
- aluminum maltolate inhibits the reaction [BDNF protein results in increased phosphorylation of EIF4E protein] (PMID 21040763)
- aluminum maltolate inhibits the reaction [BDNF protein results in increased phosphorylation of MAPK1 protein] (PMID 21040763)
- aluminum maltolate inhibits the reaction [BDNF protein results in increased phosphorylation of MAPK3 protein] (PMID 21040763)
- aluminum maltolate results in increased cleavage of and results in increased activity of CASP12 protein (PMID 24878590)
- Folic Acid inhibits the reaction [aluminum maltolate results in increased cleavage of CASP3 protein] (PMID 27113042)
- hyperforin inhibits the reaction [aluminum maltolate results in increased activity of CASP3 protein] (PMID 30481499)
- hyperforin inhibits the reaction [aluminum maltolate results in increased expression of CASP3 mRNA] (PMID 30481499)
- mangiferin inhibits the reaction [aluminum maltolate results in increased activity of CASP3 protein] (PMID 37455591)
- MIR19A mRNA affects the reaction [Folic Acid inhibits the reaction [aluminum maltolate results in increased cleavage of CASP3 protein]] (PMID 27113042)
- MIR19B1 mRNA affects the reaction [Folic Acid inhibits the reaction [aluminum maltolate results in increased cleavage of CASP3 protein]] (PMID 27113042)
- mangiferin inhibits the reaction [aluminum maltolate results in increased activity of CASP8 protein] (PMID 37455591)
- Folic Acid inhibits the reaction [aluminum maltolate results in increased cleavage of CASP9 protein] (PMID 27113042)
- mangiferin inhibits the reaction [aluminum maltolate results in increased activity of CASP9 protein] (PMID 37455591)
- MIR19A mRNA affects the reaction [Folic Acid inhibits the reaction [aluminum maltolate results in increased cleavage of CASP9 protein]] (PMID 27113042)
- MIR19B1 mRNA affects the reaction [Folic Acid inhibits the reaction [aluminum maltolate results in increased cleavage of CASP9 protein]] (PMID 27113042)
- hyperforin inhibits the reaction [aluminum maltolate results in increased expression of CYCS protein] (PMID 30481499)
- aluminum maltolate results in increased expression of and results in increased activity of MAPK10 protein (PMID 37455591)
- mangiferin inhibits the reaction [aluminum maltolate results in increased expression of and results in increased activity of MAPK10 protein] (PMID 37455591)
- Folic Acid inhibits the reaction [aluminum maltolate results in decreased expression of MIR19A mRNA] (PMID 27113042)
- MIR19A mRNA affects the reaction [Folic Acid inhibits the reaction [aluminum maltolate results in increased expression of PTEN protein]] (PMID 27113042)
- MIR19A mRNA affects the reaction [Folic Acid inhibits the reaction [aluminum maltolate results in increased expression of TP53 protein]] (PMID 27113042)
- Folic Acid inhibits the reaction [aluminum maltolate results in decreased expression of MIR19B1 mRNA] (PMID 27113042)
- MIR19B1 mRNA affects the reaction [Folic Acid inhibits the reaction [aluminum maltolate results in increased expression of PTEN protein]] (PMID 27113042)
- MIR19B1 mRNA affects the reaction [Folic Acid inhibits the reaction [aluminum maltolate results in increased expression of TP53 protein]] (PMID 27113042)
- Folic Acid inhibits the reaction [aluminum maltolate results in increased expression of PTEN protein] (PMID 27113042)
- Folic Acid inhibits the reaction [aluminum maltolate results in increased expression of TP53 protein] (PMID 27113042)

Effects on cell and tissue processes:
- aluminum maltolate results in increased apoptotic process, in Neurons, Cell Line, Tumor (PMID 24878590, 27113042)
- Folic Acid inhibits the reaction [aluminum maltolate results in increased apoptotic process], in Neurons, Cell Line, Tumor (PMID 27113042)
- quinoline-val-asp(OMe)-CH2-OPH inhibits the reaction [aluminum maltolate results in increased apoptotic process], in Neurons, Cell Line, Tumor (PMID 24878590)
- aluminum maltolate results in decreased cell population proliferation, in Neurons, Cell Line, Tumor (PMID 24878590)
- quinoline-val-asp(OMe)-CH2-OPH inhibits the reaction [aluminum maltolate results in decreased cell population proliferation], in Neurons, Cell Line, Tumor (PMID 24878590)
- aluminum maltolate results in decreased cellular metabolic process, in Neurons, Cell Line, Tumor (PMID 27113042)
- Folic Acid inhibits the reaction [aluminum maltolate results in decreased cellular metabolic process], in Neurons, Cell Line, Tumor (PMID 27113042)
- MIR19A mRNA affects the reaction [Folic Acid inhibits the reaction [aluminum maltolate results in decreased cellular metabolic process]], in Neurons, Cell Line, Tumor (PMID 27113042)
- MIR19B1 mRNA affects the reaction [Folic Acid inhibits the reaction [aluminum maltolate results in decreased cellular metabolic process]], in Neurons, Cell Line, Tumor (PMID 27113042)
- aluminum maltolate results in increased lipid oxidation, in Neural Stem Cells, Cell Line, Tumor (PMID 30481499)
- [aluminum maltolate results in increased lipid oxidation] which results in increased abundance of Malondialdehyde, in Neural Stem Cells, Cell Line, Tumor (PMID 30481499)
- hyperforin inhibits the reaction [aluminum maltolate results in increased lipid oxidation], in Neural Stem Cells, Cell Line, Tumor (PMID 30481499)
- hyperforin inhibits the reaction [[aluminum maltolate results in increased lipid oxidation] which results in increased abundance of Malondialdehyde], in Neural Stem Cells, Cell Line, Tumor (PMID 30481499)
- aluminum maltolate results in increased negative regulation of cell growth, in Cell Line, Tumor (PMID 37455591)
- mangiferin inhibits the reaction [aluminum maltolate results in increased negative regulation of cell growth], in Cell Line, Tumor (PMID 37455591)
- aluminum maltolate results in increased negative regulation of cell population proliferation, in Neural Stem Cells, Cell Line, Tumor (PMID 30481499)
- hyperforin inhibits the reaction [aluminum maltolate results in increased negative regulation of cell population proliferation], in Neural Stem Cells, Cell Line, Tumor (PMID 30481499)
- aluminum maltolate results in increased negative regulation of glutathione peroxidase activity, in Neural Stem Cells, Cell Line, Tumor (PMID 30481499)
- hyperforin inhibits the reaction [aluminum maltolate results in increased negative regulation of glutathione peroxidase activity], in Neural Stem Cells, Cell Line, Tumor (PMID 30481499)
- aluminum maltolate results in increased negative regulation of mitochondrial membrane potential, in Neural Stem Cells, Cell Line, Tumor (PMID 30481499)
- hyperforin inhibits the reaction [aluminum maltolate results in increased negative regulation of mitochondrial membrane potential], in Neural Stem Cells, Cell Line, Tumor (PMID 30481499)
- aluminum maltolate results in increased negative regulation of superoxide dismutase activity, in Neural Stem Cells, Cell Line, Tumor (PMID 30481499)
- hyperforin inhibits the reaction [aluminum maltolate results in increased negative regulation of superoxide dismutase activity], in Neural Stem Cells, Cell Line, Tumor (PMID 30481499)
- aluminum maltolate results in increased positive regulation of apoptotic process, in Neural Stem Cells, Cell Line, Tumor (PMID 30481499)
- aluminum maltolate results in increased positive regulation of apoptotic process, in Cell Line, Tumor (PMID 37455591)
- hyperforin inhibits the reaction [aluminum maltolate results in increased positive regulation of apoptotic process], in Neural Stem Cells, Cell Line, Tumor (PMID 30481499)
- mangiferin inhibits the reaction [aluminum maltolate results in increased positive regulation of apoptotic process], in Cell Line, Tumor (PMID 37455591)
- aluminum maltolate results in increased positive regulation of neuron apoptotic process, in Cell Line, Tumor (PMID 37455591)
- mangiferin inhibits the reaction [aluminum maltolate results in increased positive regulation of neuron apoptotic process], in Cell Line, Tumor (PMID 37455591)
- aluminum maltolate results in increased positive regulation of reactive oxygen species biosynthetic process, in Neural Stem Cells, Cell Line, Tumor (PMID 30481499)
- hyperforin inhibits the reaction [aluminum maltolate results in increased positive regulation of reactive oxygen species biosynthetic process], in Neural Stem Cells, Cell Line, Tumor (PMID 30481499)
- aluminum maltolate results in increased reactive oxygen species metabolic process, in Neurons, Cell Line, Tumor (PMID 24878590)
